Organism: Homo sapiens
Source: OmniPath curated transcription factor targets

Targets, with the resources that list them (130):
- RIGI (RNA sensor RIG-I): ARACNe-GTEx, CollecTRI, DoRothEA, ExTRI, TRRUST; PMID 17516545, 21811588, 22391244
- RPS12 (ribosomal protein S12): DoRothEA, ENCODE-proximal, ReMap
- CEACAM1 (CEA cell adhesion molecule 1): CollecTRI, DoRothEA, DoRothEA-A, ENCODE-distal, ExTRI, HOCOMOCO, HTRI, HTRIdb, JASPAR, TRRUST; PMID 21050451
- ASPSCR1 (ASPSCR1 tether for SLC2A4, UBX domain containing): ENCODE-distal
- TNFSF10 (TNF superfamily member 10): ARACNe-GTEx, CollecTRI, CytReg, DoRothEA, ExTRI, HOCOMOCO, TRRUST; PMID 15241475, 16172134, 17617740, 21858676
- PRAME (PRAME nuclear receptor transcriptional regulator): ENCODE-proximal
- LRG1 (leucine rich alpha-2-glycoprotein 1): ENCODE-distal
- PSMB9 (proteasome 20S subunit beta 9): ARACNe-GTEx, CollecTRI, DoRothEA, ENCODE-proximal, ExTRI, NTNU.Curated, ReMap, TRRUST; PMID 10764778, 10921891, 14735146, 16512786, 16703666, 18694960, 8885869, 9632673
- FGF21 (fibroblast growth factor 21): ENCODE-distal
- TAP1 (transporter 1, ATP binding cassette subfamily B member): ARACNe-GTEx, CollecTRI, DoRothEA, ENCODE-proximal, ExTRI, JASPAR, NTNU.Curated, TFe, TRRUST; PMID 14735146, 15778351, 18694960, 8885869, 9632673
- H4C9 (H4 clustered histone 9): ENCODE-proximal
- CLIP3 (CAP-Gly domain containing linker protein 3): ENCODE-distal
- DPEP1 (dipeptidase 1): ENCODE-distal
- EIF2AK2 (eukaryotic translation initiation factor 2 alpha kinase 2): CollecTRI, DoRothEA, ExTRI, GEREDB, JASPAR, TRRUST; PMID 7543195, 8622878, 9333018
- UBE2L3 (ubiquitin conjugating enzyme E2 L3): ENCODE-proximal
- ISG15 (ISG15 ubiquitin like modifier): DoRothEA, ENCODE-proximal, HOCOMOCO, JASPAR, ReMap
- NCF2 (neutrophil cytosolic factor 2): CollecTRI, DoRothEA, ExTRI, TRRUST; PMID 10570299
- PIGR (polymeric immunoglobulin receptor): CollecTRI, DoRothEA, ExTRI, NTNU.Curated, TRRUST; PMID 9973374
- UQCRH (ubiquinol-cytochrome c reductase hinge protein): ENCODE-proximal
- CCNE1 (cyclin E1): CollecTRI, DoRothEA, TRRUST; PMID 22200613
- ETFB (electron transfer flavoprotein subunit beta): ENCODE-distal
- PI4KA (phosphatidylinositol 4-kinase alpha): ENCODE-proximal
- NOTUM (notum, palmitoleoyl-protein carboxylesterase): ENCODE-distal
- CD7 (CD7 molecule): ENCODE-distal
- MRGPRF (MAS related GPR family member F): ENCODE-distal
- DYNC1H1 (dynein cytoplasmic 1 heavy chain 1): ENCODE-distal
- ZC3HAV1 (zinc finger CCCH-type containing, antiviral 1): DoRothEA, ENCODE-proximal, HOCOMOCO, ReMap
- IFNG (interferon gamma): CollecTRI, DoRothEA, ExTRI, TRRUST; PMID 10075021, 10334391, 10404391, 10454342, 10714548, 10926836, 11564890, 11777545 and 27 more
- IFNB1 (interferon beta 1): CollecTRI, CytReg, DoRothEA, ExTRI, GEREDB, KEGG, KEGG-MEDICUS, TFe, TRRUST; PMID 10702232, 10848607, 11303025, 11846971, 11888675, 12077266, 1371248, 1431317 and 21 more
- MMP9 (matrix metallopeptidase 9): ARACNe-GTEx, CollecTRI, DoRothEA, ExTRI, TRRUST; PMID 12105194
- BLMH (bleomycin hydrolase): CollecTRI, DoRothEA, HTRI, HTRIdb; PMID 21190945
- PPP1R13L (protein phosphatase 1 regulatory subunit 13 like): ENCODE-distal
- MED15 (mediator complex subunit 15): DoRothEA, ENCODE-proximal, ReMap
- FANK1 (fibronectin type III and ankyrin repeat domains 1): ENCODE-proximal
- YDJC (YdjC chitooligosaccharide deacetylase homolog): ENCODE-proximal
- MAPK1 (mitogen-activated protein kinase 1): ENCODE-proximal
- TAP2 (transporter 2, ATP binding cassette subfamily B member): ARACNe-GTEx, CollecTRI, DoRothEA, ENCODE-proximal, ExTRI, JASPAR, TFe, TRRUST; PMID 11238639, 18694960
- PSMB8 (proteasome 20S subunit beta 8): ENCODE-proximal
- BCL2 (BCL2 apoptosis regulator): CollecTRI, DoRothEA, ExTRI, TRRUST; PMID 10918594, 11359801
- DLK1 (delta like non-canonical Notch ligand 1): ENCODE-distal
- TP53 (tumor protein p53): CollecTRI, DoRothEA, ExTRI, TFe, TRRUST; PMID 15509808, 19003964
- VIM (vimentin): ENCODE-distal
- PDE4D (phosphodiesterase 4D): DoRothEA, ENCODE-distal, ReMap
- ZNF280A (zinc finger protein 280A): ENCODE-proximal
- SULT2A1 (sulfotransferase family 2A member 1): ENCODE-distal
- SDF2L1 (stromal cell derived factor 2 like 1): ENCODE-proximal
- E2F1 (E2F transcription factor 1): CollecTRI, DoRothEA, TRRUST; PMID 22200613
- FUT6 (fucosyltransferase 6): ENCODE-distal
- ZNF595 (zinc finger protein 595): ENCODE-proximal
- APOE (apolipoprotein E): ENCODE-distal
- NUDT1 (nudix hydrolase 1): ENCODE-distal
- PRODH2 (proline dehydrogenase 2): ENCODE-distal
- IL12A (interleukin 12A): ARACNe-GTEx, CollecTRI, CytReg, DoRothEA, ExTRI, GEREDB, KEGG, TFe, TRRUST; PMID 12517966, 14568984, 15240709, 15489234, 15871905, 16219795, 16622221, 16824573 and 2 more
- FASLG (Fas ligand): CollecTRI, DoRothEA, ExTRI, NTNU.Curated, TRRUST; PMID 10725705, 11801659, 14563113
- RAB36 (RAB36, member RAS oncogene family): ENCODE-proximal
- ERBB3 (erb-b2 receptor tyrosine kinase 3): ENCODE-distal
- CA5A (carbonic anhydrase 5A): ENCODE-distal
- C3 (complement C3): ENCODE-distal
- CDK2 (cyclin dependent kinase 2): ARACNe-GTEx, CollecTRI, DoRothEA, ExTRI, GEREDB, TRRUST; PMID 12732645, 22200613
- OPTN (optineurin): CollecTRI, DoRothEA, ExTRI, ORegAnno; PMID 23811275
- PDE4DIP (phosphodiesterase 4D interacting protein): ENCODE-proximal
- TMEM140 (transmembrane protein 140): ENCODE-proximal
- POLH (DNA polymerase eta): CollecTRI, DoRothEA, TRRUST; PMID 22367195
- CCL5 (C-C motif chemokine ligand 5): CollecTRI, CytReg, DoRothEA, ExTRI, TFe, TRRUST; PMID 10385645, 10713367, 10926836, 11413310, 12165487, 12388374, 15860458, 16707500 and 3 more
- IL10 (interleukin 10): CollecTRI, CytReg, DoRothEA, DoRothEA-A, ORegAnno, PAZAR, TRRUST; PMID 12817009, 28166218
- ZNF718 (zinc finger protein 718): ENCODE-proximal
- HAMP (hepcidin antimicrobial peptide): ENCODE-distal
- IRF2 (interferon regulatory factor 2): CollecTRI, DoRothEA, ExTRI, FANTOM4, NTNU.Curated, ReMap, TFe, TRRUST; PMID 10321737, 12493643, 1431317, 15560761, 7507207, 7630638, 8152803, 9054665
- FBXO17 (F-box protein 17): ENCODE-distal
- DST (dystonin): CollecTRI, DoRothEA, DoRothEA-A, ExTRI, GEREDB, NTNU.Curated, ReMap, SIGNOR, TRRUST; PMID 15560761
- NR0B2 (nuclear receptor subfamily 0 group B member 2): ENCODE-distal
- APOC1 (apolipoprotein C1): ENCODE-distal
- NUP214 (nucleoporin 214): ENCODE-proximal
- APOH (apolipoprotein H): ENCODE-distal
- BPIFB2 (BPI fold containing family B member 2): ENCODE-distal
- CXCR4 (C-X-C motif chemokine receptor 4): PAZAR; PMID 21447649
- EBI3 (Epstein-Barr virus induced 3): ENCODE-distal
- ABL1 (ABL proto-oncogene 1, non-receptor tyrosine kinase): ENCODE-proximal
- CCNB1 (cyclin B1): CollecTRI, DoRothEA, TRRUST; PMID 22200613
- ZNF280B (zinc finger protein 280B): ENCODE-proximal
- SLPI (secretory leukocyte peptidase inhibitor): CollecTRI, DoRothEA, ExTRI, NTNU.Curated, TRRUST; PMID 10498899
- SLC13A5 (solute carrier family 13 member 5): ENCODE-distal
- ASGR2 (asialoglycoprotein receptor 2): ENCODE-distal
- PRMT1 (protein arginine methyltransferase 1): ENCODE-distal
- CYBB (cytochrome b-245 beta chain): CollecTRI, DoRothEA, DoRothEA-A, HTRI, HTRIdb, TRRUST; PMID 9593745
- FABP3 (fatty acid binding protein 3): ENCODE-distal
- APOC2 (apolipoprotein C2): ENCODE-distal
- IFNA13 (interferon alpha 13): CollecTRI, CytReg, DoRothEA, ExTRI, TFe, TRRUST; PMID 10321737, 10358173, 10406469, 11473119, 12077266, 12466898, 1371248, 14581002 and 25 more
- OGN (osteoglycin): CollecTRI, DoRothEA, DoRothEA-A, ExTRI, GEREDB, HOCOMOCO, HTRI, HTRIdb, JASPAR, TRRUST; PMID 12020827, 12835654
- RSPH14 (radial spoke head 14 homolog): ENCODE-proximal
- IFI6 (interferon alpha inducible protein 6): ENCODE-proximal
- LYL1 (LYL1 basic helix-loop-helix family member): ENCODE-distal
- TRIM22 (tripartite motif containing 22): CollecTRI, DoRothEA, ExTRI, GEREDB, NTNU.Curated, TRRUST; PMID 20631312, 21683060, 23659673, 23670564, 23729439
- TNS3 (tensin 3): DoRothEA, ENCODE-distal, ReMap
- CDK4 (cyclin dependent kinase 4): CollecTRI, DoRothEA, TRRUST; PMID 22200613
- VCAM1 (vascular cell adhesion molecule 1): ARACNe-GTEx, CollecTRI, DoRothEA, ExTRI, TRRUST; PMID 15265939, 19654051, 20864106, 22182512, 7537851, 9625761
- IL12B (interleukin 12B): CollecTRI, CytReg, DoRothEA, ExTRI, KEGG, NTNU.Curated, TRRUST; PMID 10657616, 10861061, 12417340, 12517966, 17635610, 17924060, 24012417
- CASP7 (caspase 7): ARACNe-GTEx, CollecTRI, DoRothEA, JASPAR, TRRUST; PMID 10918594
- ITGA5 (integrin subunit alpha 5): ENCODE-distal
- TOP3B (DNA topoisomerase III beta): ENCODE-proximal
- HSPB6 (heat shock protein family B (small) member 6): ENCODE-distal
- SLC39A5 (solute carrier family 39 member 5): ENCODE-distal
- HLA-G (major histocompatibility complex, class I, G): CollecTRI, DoRothEA, DoRothEA-A, ExTRI, HTRI, HTRIdb, TRRUST; PMID 11087747, 19758196
- STAT1 (signal transducer and activator of transcription 1): ARACNe-GTEx, CollecTRI, DoRothEA, HTRI, HTRIdb, KEGG, ReMap; PMID 11909852
- HPN (hepsin): ENCODE-distal
- BCR (BCR activator of RhoGEF and GTPase): ENCODE-proximal
- CASP8 (caspase 8): CollecTRI, DoRothEA, ExTRI, HTRI, HTRIdb, JASPAR, NTNU.Curated; PMID 14993214, 17036321, 22427665, 23255602
- ANKRD30BL (ankyrin repeat domain 30B like): ENCODE-proximal
- LRRC41 (leucine rich repeat containing 41): ENCODE-proximal
- CDKN1A (cyclin dependent kinase inhibitor 1A): CollecTRI, DoRothEA, ExTRI, NTNU.Curated, TRRUST; PMID 12420214, 12531694, 15509808, 8752276
- TAPBP (TAP binding protein): ARACNe-GTEx, CollecTRI, DoRothEA, ExTRI, TRRUST; PMID 12095710, 12942211, 18694960
- FOXP3 (forkhead box P3): CollecTRI, DoRothEA, ExTRI, IntAct, NTNU.Curated, TRRUST; PMID 18641303, 21219575
- DKK3 (dickkopf Wnt signaling pathway inhibitor 3): ENCODE-distal
- SOCS1 (suppressor of cytokine signaling 1): CollecTRI, DoRothEA, ExTRI, GEREDB, JASPAR, SIGNOR, TRRUST; PMID 10820262, 19482358, 20644166
- SOCS2 (suppressor of cytokine signaling 2): CollecTRI, DoRothEA, SIGNOR, TRRUST; PMID 22291912
- ERAP2 (endoplasmic reticulum aminopeptidase 2): CollecTRI, DoRothEA, ReMap, TRRUST; PMID 15691326
- CCDC116 (coiled-coil domain containing 116): ENCODE-proximal
- IFIT3 (interferon induced protein with tetratricopeptide repeats 3): ARACNe-GTEx, CollecTRI, DoRothEA, ExTRI, GEREDB, HOCOMOCO, JASPAR, ReMap, TRRUST; PMID 19351818, 20137113, 21056555
- SNAP29 (synaptosome associated protein 29): ENCODE-proximal
- HLA-A (major histocompatibility complex, class I, A): ARACNe-GTEx, CollecTRI, DoRothEA, ExTRI, HOCOMOCO, JASPAR, TRRUST; PMID 19428110
- CDK1 (cyclin dependent kinase 1): CollecTRI, DoRothEA, TRRUST; PMID 22200613
- STRIP1 (striatin interacting protein 1): ENCODE-proximal
- CXCL10 (C-X-C motif chemokine ligand 10): ARACNe-GTEx, CollecTRI, CytReg, DoRothEA, ExTRI, TRRUST; PMID 16253303, 17167270, 19342664, 19541350, 19880820, 19929594, 24127910, 24130180 and 3 more
- IL27 (interleukin 27): CollecTRI, CytReg, DoRothEA, ExTRI, GEREDB, HOCOMOCO, JASPAR, TRRUST; PMID 17227910, 17548596, 17684041, 17985330, 20083668, 20435892, 24214980, 26900987
- CD40 (CD40 molecule): ARACNe-GTEx, CollecTRI, DoRothEA, ExTRI, ReMap, TRRUST; PMID 18694960
- CIITA (class II major histocompatibility complex transactivator): CollecTRI, DoRothEA, ExTRI, FANTOM4, NTNU.Curated, TRRUST; PMID 10202014, 10505975, 10557076, 10956389, 11464288, 11675374, 11981818, 12052885 and 5 more
- UBAC1 (UBA domain containing 1): ENCODE-distal
- PSMB10 (proteasome 20S subunit beta 10): ARACNe-GTEx, CollecTRI, DoRothEA, JASPAR, TRRUST; PMID 18694960
- FXYD1 (FXYD domain containing ion transport regulator 1): ENCODE-distal
- MYB (MYB proto-oncogene, transcription factor): CollecTRI, DoRothEA, ExTRI, GEREDB, TRRUST; PMID 10739671

Transcription factor: IRF1 (interferon regulatory factor 1)
